Phenylethanolamine N-methyltransferase (PNMT, UniProt P11086)

Organism: Homo sapiens
EC: 2.1.1.28

Reactions catalysed
S-Adenosylmethionine + Norepinephrine => S-Adenosylhomocysteine + Epinephrine

Function
Converts noradrenaline to adrenaline.